Caption: Overview of the different disease mechanisms at play in C9orf72-ALS/FTD. First, the (GGGGCC)n hexanucleotide repeat expansion could reduce transcription of the C9orf72 gene leading to reduced C9orf72 protein levels (haploinsufficiency) that may ultimately cause dysfunction of the autophagy-lysosome pathway. Second, bidirectional transcription of the repeat expansion forms sense (GGGGCC) and antisense (CCCCGG) RNA transcripts that form secondary structures and may cause RNA toxicity by sequestering essential RNA-binding proteins (RBPs). Finally, unconventional repeat-associated non-ATG (RAN) translation produces toxic dipeptide repeat proteins (DPRs): polyGP, polyGR and polyGA from the sense strand and polyGP, polyPR and polyPA from the antisense strand. These toxic DPRs are able to form aggregates and may affect several essential cellular pathways such as mitochondrial function, axonal transport, proteasome function and protein translation. Moreover, these three mechanisms may work separately or in synergy to cause alterations in nuclear-cytoplasmic transport, TDP-43 subcellular localization and stress granule dynamics that are toxic to motor neurons. DPR: dipeptide repeat protein; RAN: repeat associated non-ATG translation; RBP: RNA-binding protein; TDP-43: TAR DNA-binding protein 43
Paper: The role of inflammation in neurodegeneration: novel insights into the role of the immune system in C9orf72 HRE-mediated ALS/FTD. Pegah Masrori, et al. Mol Neurodegener. 2022;17:22. PMC8932121, F1
Pathway figure: Inflammation in neurodegeneration: novel insights into the role of the immune system in C9orf72 HRE-mediated ALS/FTD
